CASP5: innate immunity interactions
Curated in InnateDB. Organism: Homo sapiens.

Cleavage reaction involving CASP5 and IL18 (cleavage; CASP5 as enzyme, IL18 as enzyme target). protease assay, PMID 9121587
MEFV physically interacts with CASP5 (physical interaction). anti tag coimmunoprecipitation, kidney cell line, PMID 17431422